MNXR165851: malonyl-[acyl-carrier protein] O-methyltransferase

Reaction: malonyl-[ACP] methyl ester + S-adenosyl-L-homocysteine = S-adenosyl-L-methionine + carboxyacetyl-[acyl-carrier protein]
Not balanced or not checked.
Compounds:
- malonyl-[ACP] methyl ester (MNXM1091350; rheaG:9954)
- S-adenosyl-L-homocysteine (MNXM1102167; chebi:57856), C14H20N6O5S, charge 0, SMILES NC1=NC=NC2=C1N=CN2[C@@H]1O[C@H](CSCC[C@H]([NH3+])C(=O)[O-])[C@@H](O)[C@H]1O
- S-adenosyl-L-methionine (MNXM1363767; chebi:59789), C15H23N6O5S, charge 1, SMILES C[S+](CC[C@H]([NH3+])C(=O)[O-])C[C@H]1O[C@@H](N2C=NC3=C2N=CN=C3N)[C@H](O)[C@@H]1O
- carboxyacetyl-[acyl-carrier protein] (MNXM731937; chebi:17330), C3H3O3S*, charge 0, SMILES [*]SC(=O)CC(=O)O
EC numbers: 2.1.1.197 (malonyl-[acyl-carrier protein] O-methyltransferase)

The same reaction in each source database:
- Rhea 17105: malonyl-[ACP] + S-adenosyl-L-methionine = malonyl-[ACP] methyl ester + S-adenosyl-L-homocysteine
